Organism: Lactobacillus acidophilus NCFM
Source: RegPrecise 3
Regulator type: Transcription factor
Regulation mode: activator
Size: 4 genes in 2 operons
Method: comparative genomics reconstruction; positions are relative to the first gene's start codon

Regulated operons:
- malL-nplT. Site: TTTTGATACCGCTAACATCT at -78 (score 5.4). Genes: malL (LBA1872): Oligo-1,6-glucosidase (EC 3.2.1.10); nplT (LBA1871): Neopullulanase (EC 3.2.1.135).
- malK-pgcM. Site: TTCTGATACCGGTAACATGG at -104 (score 5.7). Genes: malK (LBA1870): Maltose phosphorylase (EC 2.4.1.8); pgcM (LBA1869): Beta-phosphoglucomutase (EC 5.4.2.6).

Regulon: MdxR regulon
Biological process: Maltose utilization; Maltodextrin utilization
Effector: Maltose
Regulator family: LacI
Regulator locus tag: LBA1874
Regulog: MdxR - Lactobacillaceae
